Reaction: (+)-5-epi-aristolochene + 2 [Reduced NADPH---hemoprotein reductase] + 2 O2 = 2 [Oxidized NADPH---hemoprotein reductase] + capsidiol + 2 H2O
Not balanced or not checked.
Compounds:
- (+)-5-epi-aristolochene (MNXM1108021; chebi:23925), C15H24, charge 0, SMILES C=C(C)[C@@H]1CC=C2CCC[C@@H](C)[C@@]2(C)C1
- [Reduced NADPH---hemoprotein reductase] (MNXM728239; keggC:C03024)
- O2 (MNXM735438; chebi:15379), O2, charge 0, SMILES O=O
- [Oxidized NADPH---hemoprotein reductase] (MNXM729103; keggC:C03161)
- capsidiol (MNXM733415; chebi:28283), C15H24O2, charge 0, SMILES C=C(C)[C@@H]1CC=C2[C@H](O)C[C@@H](O)[C@@H](C)[C@@]2(C)C1
- H2O (WATER; mnx:WATER), H2O, charge 0, SMILES [H]O[H]

The same reaction in each source database:
- KEGG: 5-Epiaristolochene + 2 [Reduced NADPH---hemoprotein reductase] + 2 Oxygen <=> Capsidiol + 2 [Oxidized NADPH---hemoprotein reductase] + 2 H2O

Names: 5-epiaristolochene,[reduced NADPH---hemoprotein reductase]:oxygen oxidoreductase (1- and 3-hydroxylating); 5-epiaristolochene 1,3-dihydroxylase
EC numbers: 1.14.14.149 (5-epiaristolochene 1,3-dihydroxylase)
Source identifiers: KEGG R09573
MetaNetX MNXR150565
